Relations of Homo sapiens PDS5B in Comparative Toxicogenomics Database, through Pathway Commons

PDS5B is affected by (-)-demecolcine [PMID 23649840]; (-)-epigallocatechin 3-gallate [PMID 22079256]; 1-chloro-2,4-dinitrobenzene; 17beta-estradiol [PMID 19619570, 21185374]; 17beta-hydroxy-17-methylestra-4,9,11-trien-3-one [PMID 17010196]; 17beta-hydroxy-5alpha-androstan-3-one [PMID 29581250]; 2,2',4,4'-Tetrabromodiphenyl ether [PMID 31675489]; 2,3,7,8-tetrachlorodibenzodioxine [PMID 19619570, 34747641]; 2,4,6-tribromophenol [PMID 31675489]; 2-palmitoylglycerol [PMID 37199045]; FR900359 [PMID 37730182]; Mercury [PMID 16823088]; N(alpha)-methyl-L-tryptophan [PMID 31054353]; Resveratrol [PMID 23557933]; Selenium [PMID 19244175]; Vincristine [PMID 23649840]; Vitamin E [PMID 19244175]; acrylamide [PMID 32763439]; aflatoxin B1 [PMID 27153756]; all-trans-retinoic acid [PMID 33167477]; androgen [PMID 10963680, 15754350]; aristolochic acid A [PMID 33212167]; benzo[a]pyrene [PMID 17879257, 20064835, 20106945]; benzo[a]pyrene diol epoxide I [PMID 19150397, 26238291]; bicalutamide [PMID 15754350].
PDS5B is affected by butanal [PMID 26079696]; cadmium atom [PMID 35301059]; caffeine [PMID 35688186]; calcitriol [PMID 15754350]; chromium(6+) [PMID 27793765]; copper(II) sulfate [PMID 19549813]; coumarin [PMID 35688186]; cyclosporin A [PMID 20106945]; dicrotophos [PMID 28302478]; disodium selenite [PMID 18175754]; methylmercury chloride [PMID 28001369]; paracetamol [PMID 21420995, 33387578]; perfluorooctanoic acid [PMID 26879310]; potassium chromate [PMID 22079256]; quercetin [PMID 21632981, 35688186]; trichostatin A [PMID 24935251, 28542535]; valproic acid [PMID 23179753, 27188386].